Curated chemical-gene interactions, Comparative Toxicogenomics Database
Organism: Xenopus laevis

Effects on cell and tissue processes:
- [2-(4-(6-chloro-1,3-benzoxazol-2-yloxy)phenoxy)-2'-fluoro-N-methylpropionanilide affects triglyceride metabolic process] which results in decreased abundance of the compound, in Body Regions (PMID 34126306)

Compound: Triglycerides (MeSH D014280)
